Argininosuccinate lyase (gene ARGH, UniProt Q8E271, HMDBP12499); also called ASAL, Arginosuccinase

Organism: Streptococcus agalactiae 2603V/R
EC: 4.3.2.1
Domains: Lyase_1 (PF00206), ASL_C2 (PF14698)

Reactions
reaction R01086 (experimental data)

Associated metabolites
Carbamoyl

Pathways
Alanine, aspartate and glutamate metabolism (map00250); Arginine biosynthesis (map00220); Biosynthesis of amino acids (map01230); Biosynthesis of secondary metabolites (map01110); L-arginine biosynthesis

Gene Ontology
Biological process: arginine biosynthetic process via ornithine
Cellular component: cytoplasm
Molecular function: argininosuccinate lyase activity

References
PMID 12200547